Curated chemical-gene interactions, Comparative Toxicogenomics Database (part 21 of 110)
Organism: Homo sapiens

- [NOG protein co-treated with entinostat co-treated with the compound co-treated with 4-(5-benzo(1,3)dioxol-5-yl-4-pyridin-2-yl-1H-imidazol-2-yl)benzamide] results in increased expression of CR1L mRNA (PMID 27188386)
- [NOG protein co-treated with Panobinostat co-treated with the compound co-treated with 4-(5-benzo(1,3)dioxol-5-yl-4-pyridin-2-yl-1H-imidazol-2-yl)benzamide] results in increased expression of CR1L mRNA (PMID 27188386)
- [NOG protein co-treated with trichostatin A co-treated with the compound co-treated with 4-(5-benzo(1,3)dioxol-5-yl-4-pyridin-2-yl-1H-imidazol-2-yl)benzamide] results in increased expression of CR1L mRNA (PMID 27188386)
- [NOG protein co-treated with Valproic Acid co-treated with the compound co-treated with 4-(5-benzo(1,3)dioxol-5-yl-4-pyridin-2-yl-1H-imidazol-2-yl)benzamide] results in increased expression of CR1L mRNA (PMID 27188386)
- [NOG protein co-treated with entinostat co-treated with the compound co-treated with 4-(5-benzo(1,3)dioxol-5-yl-4-pyridin-2-yl-1H-imidazol-2-yl)benzamide] results in increased expression of CR2 mRNA (PMID 27188386)
- [NOG protein co-treated with Panobinostat co-treated with the compound co-treated with 4-(5-benzo(1,3)dioxol-5-yl-4-pyridin-2-yl-1H-imidazol-2-yl)benzamide] results in increased expression of CR2 mRNA (PMID 27188386)
- [NOG protein co-treated with entinostat co-treated with the compound co-treated with 4-(5-benzo(1,3)dioxol-5-yl-4-pyridin-2-yl-1H-imidazol-2-yl)benzamide] results in increased expression of CRABP1 mRNA (PMID 27188386)
- [NOG protein co-treated with Panobinostat co-treated with the compound co-treated with 4-(5-benzo(1,3)dioxol-5-yl-4-pyridin-2-yl-1H-imidazol-2-yl)benzamide] results in increased expression of CRABP1 mRNA (PMID 27188386)
- [NOG protein co-treated with Phenylmercuric Acetate co-treated with the compound co-treated with 4-(5-benzo(1,3)dioxol-5-yl-4-pyridin-2-yl-1H-imidazol-2-yl)benzamide] results in decreased expression of CRABP1 mRNA (PMID 27188386)
- [NOG protein co-treated with trichostatin A co-treated with the compound co-treated with 4-(5-benzo(1,3)dioxol-5-yl-4-pyridin-2-yl-1H-imidazol-2-yl)benzamide] results in increased expression of CRABP1 mRNA (PMID 27188386)
- [NOG protein co-treated with Valproic Acid co-treated with the compound co-treated with 4-(5-benzo(1,3)dioxol-5-yl-4-pyridin-2-yl-1H-imidazol-2-yl)benzamide] results in increased expression of CRABP1 mRNA (PMID 27188386)
- [NOG protein co-treated with Panobinostat co-treated with the compound co-treated with 4-(5-benzo(1,3)dioxol-5-yl-4-pyridin-2-yl-1H-imidazol-2-yl)benzamide] results in increased expression of CRABP2 mRNA (PMID 27188386)
- [NOG protein co-treated with trichostatin A co-treated with the compound co-treated with 4-(5-benzo(1,3)dioxol-5-yl-4-pyridin-2-yl-1H-imidazol-2-yl)benzamide] results in increased expression of CRABP2 mRNA (PMID 27188386)
- [NOG protein co-treated with Valproic Acid co-treated with the compound co-treated with 4-(5-benzo(1,3)dioxol-5-yl-4-pyridin-2-yl-1H-imidazol-2-yl)benzamide] results in increased expression of CRABP2 mRNA (PMID 27188386)
- [NOG protein co-treated with Vorinostat co-treated with the compound co-treated with 4-(5-benzo(1,3)dioxol-5-yl-4-pyridin-2-yl-1H-imidazol-2-yl)benzamide] results in increased expression of CRABP2 mRNA (PMID 27188386)
- [NOG protein co-treated with Valproic Acid co-treated with the compound co-treated with 4-(5-benzo(1,3)dioxol-5-yl-4-pyridin-2-yl-1H-imidazol-2-yl)benzamide] results in increased expression of CRB1 mRNA (PMID 27188386)
- [NOG protein co-treated with Valproic Acid co-treated with the compound co-treated with 4-(5-benzo(1,3)dioxol-5-yl-4-pyridin-2-yl-1H-imidazol-2-yl)benzamide] results in decreased expression of CRB2 mRNA (PMID 27188386)
- [NOG protein co-treated with trichostatin A co-treated with the compound co-treated with 4-(5-benzo(1,3)dioxol-5-yl-4-pyridin-2-yl-1H-imidazol-2-yl)benzamide] results in increased expression of CREB3L2 mRNA (PMID 27188386)
- [NOG protein co-treated with Valproic Acid co-treated with the compound co-treated with 4-(5-benzo(1,3)dioxol-5-yl-4-pyridin-2-yl-1H-imidazol-2-yl)benzamide] results in increased expression of CREB3L2 mRNA (PMID 27188386)
- [NOG protein co-treated with Phenylmercuric Acetate co-treated with the compound co-treated with 4-(5-benzo(1,3)dioxol-5-yl-4-pyridin-2-yl-1H-imidazol-2-yl)benzamide] results in decreased expression of CREB3L4 mRNA (PMID 27188386)
- [NOG protein co-treated with entinostat co-treated with the compound co-treated with 4-(5-benzo(1,3)dioxol-5-yl-4-pyridin-2-yl-1H-imidazol-2-yl)benzamide] results in decreased expression of CREB5 mRNA (PMID 27188386)
- [NOG protein co-treated with Phenylmercuric Acetate co-treated with the compound co-treated with 4-(5-benzo(1,3)dioxol-5-yl-4-pyridin-2-yl-1H-imidazol-2-yl)benzamide] results in increased expression of CREB5 mRNA (PMID 27188386)
- [NOG protein co-treated with Valproic Acid co-treated with the compound co-treated with 4-(5-benzo(1,3)dioxol-5-yl-4-pyridin-2-yl-1H-imidazol-2-yl)benzamide] results in decreased expression of CREBBP mRNA (PMID 27188386)
- [NOG protein co-treated with entinostat co-treated with the compound co-treated with 4-(5-benzo(1,3)dioxol-5-yl-4-pyridin-2-yl-1H-imidazol-2-yl)benzamide] results in decreased expression of CREBRF mRNA (PMID 27188386)
- [NOG protein co-treated with Valproic Acid co-treated with the compound co-treated with 4-(5-benzo(1,3)dioxol-5-yl-4-pyridin-2-yl-1H-imidazol-2-yl)benzamide] results in decreased expression of CREBRF mRNA (PMID 27188386)
- [NOG protein co-treated with trichostatin A co-treated with the compound co-treated with 4-(5-benzo(1,3)dioxol-5-yl-4-pyridin-2-yl-1H-imidazol-2-yl)benzamide] results in decreased expression of CREBZF mRNA (PMID 27188386)
- [NOG protein co-treated with mercuric bromide co-treated with the compound co-treated with 4-(5-benzo(1,3)dioxol-5-yl-4-pyridin-2-yl-1H-imidazol-2-yl)benzamide] results in increased expression of CREG1 mRNA (PMID 27188386)
- [NOG protein co-treated with Phenylmercuric Acetate co-treated with the compound co-treated with 4-(5-benzo(1,3)dioxol-5-yl-4-pyridin-2-yl-1H-imidazol-2-yl)benzamide] results in increased expression of CREG1 mRNA (PMID 27188386)
- [NOG protein co-treated with Valproic Acid co-treated with the compound co-treated with 4-(5-benzo(1,3)dioxol-5-yl-4-pyridin-2-yl-1H-imidazol-2-yl)benzamide] results in increased expression of CREG1 mRNA (PMID 27188386)
- [NOG protein co-treated with Phenylmercuric Acetate co-treated with the compound co-treated with 4-(5-benzo(1,3)dioxol-5-yl-4-pyridin-2-yl-1H-imidazol-2-yl)benzamide] results in increased expression of CRELD2 mRNA (PMID 27188386)
- [NOG protein co-treated with Phenylmercuric Acetate co-treated with the compound co-treated with 4-(5-benzo(1,3)dioxol-5-yl-4-pyridin-2-yl-1H-imidazol-2-yl)benzamide] results in increased expression of CREM mRNA (PMID 27188386)
- [NOG protein co-treated with trichostatin A co-treated with the compound co-treated with 4-(5-benzo(1,3)dioxol-5-yl-4-pyridin-2-yl-1H-imidazol-2-yl)benzamide] results in decreased expression of CREM mRNA (PMID 27188386)
- [NOG protein co-treated with Valproic Acid co-treated with the compound co-treated with 4-(5-benzo(1,3)dioxol-5-yl-4-pyridin-2-yl-1H-imidazol-2-yl)benzamide] results in increased expression of CRH mRNA (PMID 27188386)
- [NOG protein co-treated with mercuric bromide co-treated with the compound co-treated with 4-(5-benzo(1,3)dioxol-5-yl-4-pyridin-2-yl-1H-imidazol-2-yl)benzamide] results in increased expression of CRIM1 mRNA (PMID 27188386)
- [NOG protein co-treated with Phenylmercuric Acetate co-treated with the compound co-treated with 4-(5-benzo(1,3)dioxol-5-yl-4-pyridin-2-yl-1H-imidazol-2-yl)benzamide] results in increased expression of CRIM1 mRNA (PMID 27188386)
- [NOG protein co-treated with trichostatin A co-treated with the compound co-treated with 4-(5-benzo(1,3)dioxol-5-yl-4-pyridin-2-yl-1H-imidazol-2-yl)benzamide] results in increased expression of CRIM1 mRNA (PMID 27188386)
- [NOG protein co-treated with Valproic Acid co-treated with the compound co-treated with 4-(5-benzo(1,3)dioxol-5-yl-4-pyridin-2-yl-1H-imidazol-2-yl)benzamide] results in increased expression of CRIM1 mRNA (PMID 27188386)
- [NOG protein co-treated with Vorinostat co-treated with the compound co-treated with 4-(5-benzo(1,3)dioxol-5-yl-4-pyridin-2-yl-1H-imidazol-2-yl)benzamide] results in increased expression of CRIM1 mRNA (PMID 27188386)
- [NOG protein co-treated with belinostat co-treated with the compound co-treated with 4-(5-benzo(1,3)dioxol-5-yl-4-pyridin-2-yl-1H-imidazol-2-yl)benzamide] results in increased expression of CRIP1 mRNA (PMID 27188386)
- [NOG protein co-treated with entinostat co-treated with the compound co-treated with 4-(5-benzo(1,3)dioxol-5-yl-4-pyridin-2-yl-1H-imidazol-2-yl)benzamide] results in increased expression of CRIP1 mRNA (PMID 27188386)
- [NOG protein co-treated with Panobinostat co-treated with the compound co-treated with 4-(5-benzo(1,3)dioxol-5-yl-4-pyridin-2-yl-1H-imidazol-2-yl)benzamide] results in increased expression of CRIP1 mRNA (PMID 27188386)
- [NOG protein co-treated with trichostatin A co-treated with the compound co-treated with 4-(5-benzo(1,3)dioxol-5-yl-4-pyridin-2-yl-1H-imidazol-2-yl)benzamide] results in increased expression of CRIP1 mRNA (PMID 27188386)
- [NOG protein co-treated with Valproic Acid co-treated with the compound co-treated with 4-(5-benzo(1,3)dioxol-5-yl-4-pyridin-2-yl-1H-imidazol-2-yl)benzamide] results in increased expression of CRIP1 mRNA (PMID 27188386)
- [NOG protein co-treated with Phenylmercuric Acetate co-treated with the compound co-treated with 4-(5-benzo(1,3)dioxol-5-yl-4-pyridin-2-yl-1H-imidazol-2-yl)benzamide] results in decreased expression of CRIP3 mRNA (PMID 27188386)
- [NOG protein co-treated with Panobinostat co-treated with the compound co-treated with 4-(5-benzo(1,3)dioxol-5-yl-4-pyridin-2-yl-1H-imidazol-2-yl)benzamide] results in increased expression of CRISPLD1 mRNA (PMID 27188386)
- [NOG protein co-treated with Phenylmercuric Acetate co-treated with the compound co-treated with 4-(5-benzo(1,3)dioxol-5-yl-4-pyridin-2-yl-1H-imidazol-2-yl)benzamide] results in increased expression of CRISPLD1 mRNA (PMID 27188386)
- [NOG protein co-treated with trichostatin A co-treated with the compound co-treated with 4-(5-benzo(1,3)dioxol-5-yl-4-pyridin-2-yl-1H-imidazol-2-yl)benzamide] results in increased expression of CRISPLD1 mRNA (PMID 27188386)
- [NOG protein co-treated with Valproic Acid co-treated with the compound co-treated with 4-(5-benzo(1,3)dioxol-5-yl-4-pyridin-2-yl-1H-imidazol-2-yl)benzamide] results in increased expression of CRISPLD1 mRNA (PMID 27188386)
- [NOG protein co-treated with Valproic Acid co-treated with the compound co-treated with 4-(5-benzo(1,3)dioxol-5-yl-4-pyridin-2-yl-1H-imidazol-2-yl)benzamide] results in increased expression of CRISPLD2 mRNA (PMID 27188386)
- [NOG protein co-treated with entinostat co-treated with the compound co-treated with 4-(5-benzo(1,3)dioxol-5-yl-4-pyridin-2-yl-1H-imidazol-2-yl)benzamide] results in increased expression of CRLF1 mRNA (PMID 27188386)
- [NOG protein co-treated with Phenylmercuric Acetate co-treated with the compound co-treated with 4-(5-benzo(1,3)dioxol-5-yl-4-pyridin-2-yl-1H-imidazol-2-yl)benzamide] results in decreased expression of CRNDE mRNA (PMID 27188386)
- [NOG protein co-treated with entinostat co-treated with the compound co-treated with 4-(5-benzo(1,3)dioxol-5-yl-4-pyridin-2-yl-1H-imidazol-2-yl)benzamide] results in decreased expression of CROT mRNA (PMID 27188386)
- [NOG protein co-treated with Phenylmercuric Acetate co-treated with the compound co-treated with 4-(5-benzo(1,3)dioxol-5-yl-4-pyridin-2-yl-1H-imidazol-2-yl)benzamide] results in increased expression of CROT mRNA (PMID 27188386)
- [NOG protein co-treated with trichostatin A co-treated with the compound co-treated with 4-(5-benzo(1,3)dioxol-5-yl-4-pyridin-2-yl-1H-imidazol-2-yl)benzamide] results in decreased expression of CROT mRNA (PMID 27188386)
- [NOG protein co-treated with trichostatin A co-treated with the compound co-treated with 4-(5-benzo(1,3)dioxol-5-yl-4-pyridin-2-yl-1H-imidazol-2-yl)benzamide] results in increased expression of CRTAP mRNA (PMID 27188386)
- [NOG protein co-treated with Valproic Acid co-treated with the compound co-treated with 4-(5-benzo(1,3)dioxol-5-yl-4-pyridin-2-yl-1H-imidazol-2-yl)benzamide] results in decreased expression of CRTAP mRNA (PMID 27188386)
- [NOG protein co-treated with Valproic Acid co-treated with the compound co-treated with 4-(5-benzo(1,3)dioxol-5-yl-4-pyridin-2-yl-1H-imidazol-2-yl)benzamide] results in increased expression of CRYAB mRNA (PMID 27188386)
- [NOG protein co-treated with Panobinostat co-treated with the compound co-treated with 4-(5-benzo(1,3)dioxol-5-yl-4-pyridin-2-yl-1H-imidazol-2-yl)benzamide] results in decreased expression of CRYBA1 mRNA (PMID 27188386)
- [NOG protein co-treated with Valproic Acid co-treated with the compound co-treated with 4-(5-benzo(1,3)dioxol-5-yl-4-pyridin-2-yl-1H-imidazol-2-yl)benzamide] results in decreased expression of CRYBA1 mRNA (PMID 27188386)
- [NOG protein co-treated with belinostat co-treated with the compound co-treated with 4-(5-benzo(1,3)dioxol-5-yl-4-pyridin-2-yl-1H-imidazol-2-yl)benzamide] results in decreased expression of CRYBA4 mRNA (PMID 27188386)
- [NOG protein co-treated with mercuric bromide co-treated with the compound co-treated with 4-(5-benzo(1,3)dioxol-5-yl-4-pyridin-2-yl-1H-imidazol-2-yl)benzamide] results in decreased expression of CRYBA4 mRNA (PMID 27188386)
- [NOG protein co-treated with Panobinostat co-treated with the compound co-treated with 4-(5-benzo(1,3)dioxol-5-yl-4-pyridin-2-yl-1H-imidazol-2-yl)benzamide] results in decreased expression of CRYBA4 mRNA (PMID 27188386)
- [NOG protein co-treated with Phenylmercuric Acetate co-treated with the compound co-treated with 4-(5-benzo(1,3)dioxol-5-yl-4-pyridin-2-yl-1H-imidazol-2-yl)benzamide] results in decreased expression of CRYBA4 mRNA (PMID 27188386)
- [NOG protein co-treated with Valproic Acid co-treated with the compound co-treated with 4-(5-benzo(1,3)dioxol-5-yl-4-pyridin-2-yl-1H-imidazol-2-yl)benzamide] results in decreased expression of CRYBA4 mRNA (PMID 27188386)
- [NOG protein co-treated with belinostat co-treated with the compound co-treated with 4-(5-benzo(1,3)dioxol-5-yl-4-pyridin-2-yl-1H-imidazol-2-yl)benzamide] results in increased expression of CRYBG1 mRNA (PMID 27188386)
- [NOG protein co-treated with entinostat co-treated with the compound co-treated with 4-(5-benzo(1,3)dioxol-5-yl-4-pyridin-2-yl-1H-imidazol-2-yl)benzamide] results in increased expression of CRYBG1 mRNA (PMID 27188386)
- [NOG protein co-treated with Panobinostat co-treated with the compound co-treated with 4-(5-benzo(1,3)dioxol-5-yl-4-pyridin-2-yl-1H-imidazol-2-yl)benzamide] results in increased expression of CRYBG1 mRNA (PMID 27188386)
- [NOG protein co-treated with Valproic Acid co-treated with the compound co-treated with 4-(5-benzo(1,3)dioxol-5-yl-4-pyridin-2-yl-1H-imidazol-2-yl)benzamide] results in increased expression of CRYBG1 mRNA (PMID 27188386)
- [NOG protein co-treated with Phenylmercuric Acetate co-treated with the compound co-treated with 4-(5-benzo(1,3)dioxol-5-yl-4-pyridin-2-yl-1H-imidazol-2-yl)benzamide] results in increased expression of CRYBG2 mRNA (PMID 27188386)
- [NOG protein co-treated with Valproic Acid co-treated with the compound co-treated with 4-(5-benzo(1,3)dioxol-5-yl-4-pyridin-2-yl-1H-imidazol-2-yl)benzamide] results in increased expression of CRYBG2 mRNA (PMID 27188386)
- [NOG protein co-treated with entinostat co-treated with the compound co-treated with 4-(5-benzo(1,3)dioxol-5-yl-4-pyridin-2-yl-1H-imidazol-2-yl)benzamide] results in increased expression of CRYM mRNA (PMID 27188386)
- [NOG protein co-treated with Phenylmercuric Acetate co-treated with the compound co-treated with 4-(5-benzo(1,3)dioxol-5-yl-4-pyridin-2-yl-1H-imidazol-2-yl)benzamide] results in decreased expression of CRYM mRNA (PMID 27188386)
- [NOG protein co-treated with Phenylmercuric Acetate co-treated with the compound co-treated with 4-(5-benzo(1,3)dioxol-5-yl-4-pyridin-2-yl-1H-imidazol-2-yl)benzamide] results in increased expression of CSF1 mRNA (PMID 27188386)
- [NOG protein co-treated with mercuric bromide co-treated with the compound co-treated with 4-(5-benzo(1,3)dioxol-5-yl-4-pyridin-2-yl-1H-imidazol-2-yl)benzamide] results in increased expression of CSF2RA mRNA (PMID 27188386)
- [NOG protein co-treated with Panobinostat co-treated with the compound co-treated with 4-(5-benzo(1,3)dioxol-5-yl-4-pyridin-2-yl-1H-imidazol-2-yl)benzamide] results in increased expression of CSF2RA mRNA (PMID 27188386)
- [NOG protein co-treated with Phenylmercuric Acetate co-treated with the compound co-treated with 4-(5-benzo(1,3)dioxol-5-yl-4-pyridin-2-yl-1H-imidazol-2-yl)benzamide] results in increased expression of CSF2RA mRNA (PMID 27188386)
- [NOG protein co-treated with Valproic Acid co-treated with the compound co-treated with 4-(5-benzo(1,3)dioxol-5-yl-4-pyridin-2-yl-1H-imidazol-2-yl)benzamide] results in increased expression of CSF2RA mRNA (PMID 27188386)
- [NOG protein co-treated with Phenylmercuric Acetate co-treated with the compound co-treated with 4-(5-benzo(1,3)dioxol-5-yl-4-pyridin-2-yl-1H-imidazol-2-yl)benzamide] results in increased expression of CSGALNACT1 mRNA (PMID 27188386)
- [NOG protein co-treated with Valproic Acid co-treated with the compound co-treated with 4-(5-benzo(1,3)dioxol-5-yl-4-pyridin-2-yl-1H-imidazol-2-yl)benzamide] results in increased expression of CSGALNACT1 mRNA (PMID 27188386)
- [NOG protein co-treated with Valproic Acid co-treated with the compound co-treated with 4-(5-benzo(1,3)dioxol-5-yl-4-pyridin-2-yl-1H-imidazol-2-yl)benzamide] results in increased expression of CSH2 mRNA (PMID 27188386)
- [NOG protein co-treated with Valproic Acid co-treated with the compound co-treated with 4-(5-benzo(1,3)dioxol-5-yl-4-pyridin-2-yl-1H-imidazol-2-yl)benzamide] results in decreased expression of CSNK1A1 mRNA (PMID 27188386)
- [NOG protein co-treated with methylmercuric chloride co-treated with the compound co-treated with 4-(5-benzo(1,3)dioxol-5-yl-4-pyridin-2-yl-1H-imidazol-2-yl)benzamide] results in increased expression of CSNK1D mRNA (PMID 27188386)
- [NOG protein co-treated with Valproic Acid co-treated with the compound co-treated with 4-(5-benzo(1,3)dioxol-5-yl-4-pyridin-2-yl-1H-imidazol-2-yl)benzamide] results in decreased expression of CSNK1E mRNA (PMID 27188386)
- [NOG protein co-treated with methylmercuric chloride co-treated with the compound co-treated with 4-(5-benzo(1,3)dioxol-5-yl-4-pyridin-2-yl-1H-imidazol-2-yl)benzamide] results in increased expression of CSNK1G2 mRNA (PMID 27188386)
- [NOG protein co-treated with Valproic Acid co-treated with the compound co-treated with 4-(5-benzo(1,3)dioxol-5-yl-4-pyridin-2-yl-1H-imidazol-2-yl)benzamide] results in decreased expression of CSNK2A1 mRNA (PMID 27188386)
- [NOG protein co-treated with trichostatin A co-treated with the compound co-treated with 4-(5-benzo(1,3)dioxol-5-yl-4-pyridin-2-yl-1H-imidazol-2-yl)benzamide] results in decreased expression of CSNK2A2 mRNA (PMID 27188386)
- [NOG protein co-treated with mercuric bromide co-treated with the compound co-treated with 4-(5-benzo(1,3)dioxol-5-yl-4-pyridin-2-yl-1H-imidazol-2-yl)benzamide] results in decreased expression of CSPG5 mRNA (PMID 27188386)
- [NOG protein co-treated with Panobinostat co-treated with the compound co-treated with 4-(5-benzo(1,3)dioxol-5-yl-4-pyridin-2-yl-1H-imidazol-2-yl)benzamide] results in decreased expression of CSPG5 mRNA (PMID 27188386)
- [NOG protein co-treated with Phenylmercuric Acetate co-treated with the compound co-treated with 4-(5-benzo(1,3)dioxol-5-yl-4-pyridin-2-yl-1H-imidazol-2-yl)benzamide] results in decreased expression of CSPG5 mRNA (PMID 27188386)
- [NOG protein co-treated with Valproic Acid co-treated with the compound co-treated with 4-(5-benzo(1,3)dioxol-5-yl-4-pyridin-2-yl-1H-imidazol-2-yl)benzamide] results in increased expression of CSPP1 mRNA (PMID 27188386)
- [NOG protein co-treated with Phenylmercuric Acetate co-treated with the compound co-treated with 4-(5-benzo(1,3)dioxol-5-yl-4-pyridin-2-yl-1H-imidazol-2-yl)benzamide] results in increased expression of CSRNP1 mRNA (PMID 27188386)
- [NOG protein co-treated with entinostat co-treated with the compound co-treated with 4-(5-benzo(1,3)dioxol-5-yl-4-pyridin-2-yl-1H-imidazol-2-yl)benzamide] results in decreased expression of CSRNP3 mRNA (PMID 27188386)
- [NOG protein co-treated with methylmercuric chloride co-treated with the compound co-treated with 4-(5-benzo(1,3)dioxol-5-yl-4-pyridin-2-yl-1H-imidazol-2-yl)benzamide] results in decreased expression of CSRNP3 mRNA (PMID 27188386)
- [NOG protein co-treated with Panobinostat co-treated with the compound co-treated with 4-(5-benzo(1,3)dioxol-5-yl-4-pyridin-2-yl-1H-imidazol-2-yl)benzamide] results in decreased expression of CSRNP3 mRNA (PMID 27188386)
- [NOG protein co-treated with trichostatin A co-treated with the compound co-treated with 4-(5-benzo(1,3)dioxol-5-yl-4-pyridin-2-yl-1H-imidazol-2-yl)benzamide] results in decreased expression of CSRNP3 mRNA (PMID 27188386)
- [NOG protein co-treated with mercuric bromide co-treated with the compound co-treated with 4-(5-benzo(1,3)dioxol-5-yl-4-pyridin-2-yl-1H-imidazol-2-yl)benzamide] results in increased expression of CSRP1 mRNA (PMID 27188386)
- [NOG protein co-treated with Phenylmercuric Acetate co-treated with the compound co-treated with 4-(5-benzo(1,3)dioxol-5-yl-4-pyridin-2-yl-1H-imidazol-2-yl)benzamide] results in increased expression of CSRP1 mRNA (PMID 27188386)
- [NOG protein co-treated with trichostatin A co-treated with the compound co-treated with 4-(5-benzo(1,3)dioxol-5-yl-4-pyridin-2-yl-1H-imidazol-2-yl)benzamide] results in increased expression of CSRP1 mRNA (PMID 27188386)
- [NOG protein co-treated with Valproic Acid co-treated with the compound co-treated with 4-(5-benzo(1,3)dioxol-5-yl-4-pyridin-2-yl-1H-imidazol-2-yl)benzamide] results in increased expression of CSRP1 mRNA (PMID 27188386)
- [NOG protein co-treated with Vorinostat co-treated with the compound co-treated with 4-(5-benzo(1,3)dioxol-5-yl-4-pyridin-2-yl-1H-imidazol-2-yl)benzamide] results in increased expression of CSRP1 mRNA (PMID 27188386)
- [NOG protein co-treated with trichostatin A co-treated with the compound co-treated with 4-(5-benzo(1,3)dioxol-5-yl-4-pyridin-2-yl-1H-imidazol-2-yl)benzamide] results in decreased expression of CSRP2 mRNA (PMID 27188386)
- [NOG protein co-treated with mercuric bromide co-treated with the compound co-treated with 4-(5-benzo(1,3)dioxol-5-yl-4-pyridin-2-yl-1H-imidazol-2-yl)benzamide] results in increased expression of CST1 mRNA (PMID 27188386)
- [NOG protein co-treated with Phenylmercuric Acetate co-treated with the compound co-treated with 4-(5-benzo(1,3)dioxol-5-yl-4-pyridin-2-yl-1H-imidazol-2-yl)benzamide] results in increased expression of CST1 mRNA (PMID 27188386)
- [NOG protein co-treated with Phenylmercuric Acetate co-treated with the compound co-treated with 4-(5-benzo(1,3)dioxol-5-yl-4-pyridin-2-yl-1H-imidazol-2-yl)benzamide] results in increased expression of CST3 mRNA (PMID 27188386)
- [NOG protein co-treated with mercuric bromide co-treated with the compound co-treated with 4-(5-benzo(1,3)dioxol-5-yl-4-pyridin-2-yl-1H-imidazol-2-yl)benzamide] results in increased expression of CST4 mRNA (PMID 27188386)
- [NOG protein co-treated with Phenylmercuric Acetate co-treated with the compound co-treated with 4-(5-benzo(1,3)dioxol-5-yl-4-pyridin-2-yl-1H-imidazol-2-yl)benzamide] results in increased expression of CST4 mRNA (PMID 27188386)
- [NOG protein co-treated with entinostat co-treated with the compound co-treated with 4-(5-benzo(1,3)dioxol-5-yl-4-pyridin-2-yl-1H-imidazol-2-yl)benzamide] results in increased expression of CST6 mRNA (PMID 27188386)
- [NOG protein co-treated with Phenylmercuric Acetate co-treated with the compound co-treated with 4-(5-benzo(1,3)dioxol-5-yl-4-pyridin-2-yl-1H-imidazol-2-yl)benzamide] results in increased expression of CST6 mRNA (PMID 27188386)
- [NOG protein co-treated with Phenylmercuric Acetate co-treated with the compound co-treated with 4-(5-benzo(1,3)dioxol-5-yl-4-pyridin-2-yl-1H-imidazol-2-yl)benzamide] results in increased expression of CSTA mRNA (PMID 27188386)
- [NOG protein co-treated with Phenylmercuric Acetate co-treated with the compound co-treated with 4-(5-benzo(1,3)dioxol-5-yl-4-pyridin-2-yl-1H-imidazol-2-yl)benzamide] results in decreased expression of CSTF2T mRNA (PMID 27188386)
- [NOG protein co-treated with trichostatin A co-treated with the compound co-treated with 4-(5-benzo(1,3)dioxol-5-yl-4-pyridin-2-yl-1H-imidazol-2-yl)benzamide] results in decreased expression of CSTF2T mRNA (PMID 27188386)
- [NOG protein co-treated with Valproic Acid co-treated with the compound co-treated with 4-(5-benzo(1,3)dioxol-5-yl-4-pyridin-2-yl-1H-imidazol-2-yl)benzamide] results in decreased expression of CSTF2T mRNA (PMID 27188386)
- [NOG protein co-treated with entinostat co-treated with the compound co-treated with 4-(5-benzo(1,3)dioxol-5-yl-4-pyridin-2-yl-1H-imidazol-2-yl)benzamide] results in increased expression of CTBP2 mRNA (PMID 27188386)
- [NOG protein co-treated with trichostatin A co-treated with the compound co-treated with 4-(5-benzo(1,3)dioxol-5-yl-4-pyridin-2-yl-1H-imidazol-2-yl)benzamide] results in decreased expression of CTBS mRNA (PMID 27188386)
- [NOG protein co-treated with p-Chloromercuribenzoic Acid co-treated with the compound co-treated with 4-(5-benzo(1,3)dioxol-5-yl-4-pyridin-2-yl-1H-imidazol-2-yl)benzamide] results in decreased expression of CTC1 mRNA (PMID 27188386)
- [NOG protein co-treated with p-Chloromercuribenzoic Acid co-treated with the compound co-treated with 4-(5-benzo(1,3)dioxol-5-yl-4-pyridin-2-yl-1H-imidazol-2-yl)benzamide] results in increased expression of CTCFL mRNA (PMID 27188386)
- [NOG protein co-treated with mercuric bromide co-treated with the compound co-treated with 4-(5-benzo(1,3)dioxol-5-yl-4-pyridin-2-yl-1H-imidazol-2-yl)benzamide] results in decreased expression of CTDSP1 mRNA (PMID 27188386)
- [NOG protein co-treated with p-Chloromercuribenzoic Acid co-treated with the compound co-treated with 4-(5-benzo(1,3)dioxol-5-yl-4-pyridin-2-yl-1H-imidazol-2-yl)benzamide] results in decreased expression of CTDSP1 mRNA (PMID 27188386)
- [NOG protein co-treated with Phenylmercuric Acetate co-treated with the compound co-treated with 4-(5-benzo(1,3)dioxol-5-yl-4-pyridin-2-yl-1H-imidazol-2-yl)benzamide] results in decreased expression of CTDSP1 mRNA (PMID 27188386)
- [NOG protein co-treated with Phenylmercuric Acetate co-treated with the compound co-treated with 4-(5-benzo(1,3)dioxol-5-yl-4-pyridin-2-yl-1H-imidazol-2-yl)benzamide] results in decreased expression of CTDSP2 mRNA (PMID 27188386)
- [NOG protein co-treated with Valproic Acid co-treated with the compound co-treated with 4-(5-benzo(1,3)dioxol-5-yl-4-pyridin-2-yl-1H-imidazol-2-yl)benzamide] results in increased expression of CTDSPL mRNA (PMID 27188386)
- [NOG protein co-treated with Phenylmercuric Acetate co-treated with the compound co-treated with 4-(5-benzo(1,3)dioxol-5-yl-4-pyridin-2-yl-1H-imidazol-2-yl)benzamide] results in decreased expression of CTDSPL2 mRNA (PMID 27188386)
- [NOG protein co-treated with trichostatin A co-treated with the compound co-treated with 4-(5-benzo(1,3)dioxol-5-yl-4-pyridin-2-yl-1H-imidazol-2-yl)benzamide] results in decreased expression of CTDSPL2 mRNA (PMID 27188386)
- [NOG protein co-treated with mercuric bromide co-treated with the compound co-treated with 4-(5-benzo(1,3)dioxol-5-yl-4-pyridin-2-yl-1H-imidazol-2-yl)benzamide] results in increased expression of CTH mRNA (PMID 27188386)
- [NOG protein co-treated with p-Chloromercuribenzoic Acid co-treated with the compound co-treated with 4-(5-benzo(1,3)dioxol-5-yl-4-pyridin-2-yl-1H-imidazol-2-yl)benzamide] results in increased expression of CTH mRNA (PMID 27188386)
- [NOG protein co-treated with belinostat co-treated with the compound co-treated with 4-(5-benzo(1,3)dioxol-5-yl-4-pyridin-2-yl-1H-imidazol-2-yl)benzamide] results in increased expression of CTHRC1 mRNA (PMID 27188386)
- [NOG protein co-treated with mercuric bromide co-treated with the compound co-treated with 4-(5-benzo(1,3)dioxol-5-yl-4-pyridin-2-yl-1H-imidazol-2-yl)benzamide] results in increased expression of CTHRC1 mRNA (PMID 27188386)
- [NOG protein co-treated with Panobinostat co-treated with the compound co-treated with 4-(5-benzo(1,3)dioxol-5-yl-4-pyridin-2-yl-1H-imidazol-2-yl)benzamide] results in increased expression of CTHRC1 mRNA (PMID 27188386)
- [NOG protein co-treated with Phenylmercuric Acetate co-treated with the compound co-treated with 4-(5-benzo(1,3)dioxol-5-yl-4-pyridin-2-yl-1H-imidazol-2-yl)benzamide] results in increased expression of CTHRC1 mRNA (PMID 27188386)
- [NOG protein co-treated with trichostatin A co-treated with the compound co-treated with 4-(5-benzo(1,3)dioxol-5-yl-4-pyridin-2-yl-1H-imidazol-2-yl)benzamide] results in increased expression of CTHRC1 mRNA (PMID 27188386)
- [NOG protein co-treated with Valproic Acid co-treated with the compound co-treated with 4-(5-benzo(1,3)dioxol-5-yl-4-pyridin-2-yl-1H-imidazol-2-yl)benzamide] results in increased expression of CTHRC1 mRNA (PMID 27188386)
- [NOG protein co-treated with Vorinostat co-treated with the compound co-treated with 4-(5-benzo(1,3)dioxol-5-yl-4-pyridin-2-yl-1H-imidazol-2-yl)benzamide] results in increased expression of CTHRC1 mRNA (PMID 27188386)
- [NOG protein co-treated with entinostat co-treated with the compound co-treated with 4-(5-benzo(1,3)dioxol-5-yl-4-pyridin-2-yl-1H-imidazol-2-yl)benzamide] results in decreased expression of CTNNA2 mRNA (PMID 27188386)

Compound: dorsomorphin (MeSH C516138)
